A KEGG ortholog group

[Functional classification]
* KEGG Orthology (KO) > Brite Hierarchies > Protein families: genetic information processing > Ribosome biogenesis
* KEGG Orthology (KO) > Brite Hierarchies > RNA family > Non-coding RNAs
* Ribosome biogenesis > Related small nucleolar RNAs > Box C/D snoRNAs > SnoRNAs involved in processing reactions
* Non-coding RNAs > Small non-coding RNA > Small nucleolar RNA

This ortholog is small nucleolar RNA SNORD60.
KEGG ortholog K14875
Symbol: SNORD60, U60

[Genes in model organisms]
* Homo sapiens (human): 124900294, 124900428, SNORD60
* Mus musculus (house mouse): Snord60
* Drosophila melanogaster (fruit fly): Dmel_CR34526, Dmel_CR34529
* Rattus norvegicus (rat): Snord60

[References]
* Chen S et al. SIRT7-dependent deacetylation of the U3-55k protein controls pre-rRNA processing. Nat Commun 7:10734 (2016) PMID:26867678
